Participants:
- heptadecanoyl-CoA [heptadecanoyl-CoA(4−)]: CHEBI:74307; formula C38H64N7O17P3S, charge -4; SMILES CCCCCCCCCCCCCCCCC(=O)SCCNC(=O)CCNC(=O)[C@H](O)C(C)(C)COP(=O)([O-])OP(=O)([O-])OC[C@H]1O[C@@H](n2cnc3c(N)ncnc32)[C@H](O)[C@@H]1OP(=O)([O-])[O-]
- 1-(9Z-octadecenoyl)-sn-glycero-3-phosphate [1-oleoyl-sn-glycero-3-phosphate(2−)]: CHEBI:74544; formula C21H39O7P, charge -2; SMILES CCCCCCCC/C=C\CCCCCCCC(=O)OC[C@@H](O)COP(=O)([O-])[O-]
- 1-(9Z)-octadecenoyl-2-heptadecanoyl-sn-glycero-3-phosphate [1-oleoyl-2-heptadecanoyl-sn-glycero-3-phosphate(2−)]: CHEBI:74558; formula C38H71O8P, charge -2; SMILES CCCCCCCC/C=C\CCCCCCCC(=O)OC[C@H](COP(=O)([O-])[O-])OC(=O)CCCCCCCCCCCCCCCC
- CoA [coenzyme A(4−)]: CHEBI:57287; formula C21H32N7O16P3S, charge -4; SMILES CC(C)(COP(=O)([O-])OP(=O)([O-])OC[C@H]1O[C@@H](n2cnc3c(N)ncnc32)[C@H](O)[C@@H]1OP(=O)([O-])[O-])[C@@H](O)C(=O)NCCC(=O)NCCS
Reaction SMILES (left to right): CCCCCCCCCCCCCCCCC(=O)SCCNC(=O)CCNC(=O)[C@H](O)C(C)(C)COP(=O)([O-])OP(=O)([O-])OC[C@H]1O[C@@H](N2C=NC3=C2N=CN=C3N)[C@H](O)[C@@H]1OP(=O)([O-])[O-].CCCCCCCC/C=C\CCCCCCCC(=O)OC[C@@H](O)COP(=O)([O-])[O-]>>CCCCCCCC/C=C\CCCCCCCC(=O)OC[C@H](COP(=O)([O-])[O-])OC(=O)CCCCCCCCCCCCCCCC.CC(C)(COP(=O)([O-])OP(=O)([O-])OC[C@H]1O[C@@H](N2C=NC3=C2N=CN=C3N)[C@H](O)[C@@H]1OP(=O)([O-])[O-])[C@@H](O)C(=O)NCCC(=O)NCCS
Status: approved, chemically balanced.

Enzymes curated in Swiss-Prot (15 proteins, 7 organisms):
- Homo sapiens (Human): AGPAT2, 1-acyl-sn-glycerol-3-phosphate acyltransferase beta (O15120; physiological direction left-to-right; experimental; PMID:21873652); LPCAT2, Lysophosphatidylcholine acyltransferase 2 (Q7L5N7; physiological direction left-to-right; experimental; PMID:20363836); AGPAT1, 1-acyl-sn-glycerol-3-phosphate acyltransferase alpha (Q99943; physiological direction left-to-right; experimental; PMID:21873652); AGPAT3, 1-acyl-sn-glycerol-3-phosphate acyltransferase gamma (Q9NRZ7; physiological direction left-to-right; experimental; PMID:21173190); AGPAT5, 1-acyl-sn-glycerol-3-phosphate acyltransferase epsilon (Q9NUQ2; physiological direction left-to-right; experimental; PMID:21173190)
- Bos taurus (Bovine): AGPAT1, 1-acyl-sn-glycerol-3-phosphate acyltransferase alpha (Q95JH2; physiological direction left-to-right; by similarity)
- Danio rerio (Zebrafish) (Brachydanio rerio): lpcat2, Lysophosphatidylcholine acyltransferase 2 (Q502J0; physiological direction left-to-right; by similarity)
- Mus musculus (Mouse): Agpat1, 1-acyl-sn-glycerol-3-phosphate acyltransferase alpha (O35083; physiological direction left-to-right; by similarity); Lpcat2, Lysophosphatidylcholine acyltransferase 2 (Q8BYI6; physiological direction left-to-right; by similarity); Agpat2, 1-acyl-sn-glycerol-3-phosphate acyltransferase beta (Q8K3K7; physiological direction left-to-right; by similarity); Agpat5, 1-acyl-sn-glycerol-3-phosphate acyltransferase epsilon (Q9D1E8; physiological direction left-to-right; by similarity); Agpat3, 1-acyl-sn-glycerol-3-phosphate acyltransferase gamma (Q9D517; physiological direction left-to-right; by similarity)
- Ovis aries (Sheep): AGPAT1, 1-acyl-sn-glycerol-3-phosphate acyltransferase alpha (Q95JH0; physiological direction left-to-right; by similarity)
- Pongo abelii (Sumatran orangutan) (Pongo pygmaeus abelii): AGPAT3, 1-acyl-sn-glycerol-3-phosphate acyltransferase gamma (Q5RA57; physiological direction left-to-right; by similarity)
- Rattus norvegicus (Rat): Lpcat2, Lysophosphatidylcholine acyltransferase 2 (P0C1Q3; physiological direction left-to-right; by similarity)

Literature: PMID:21173190, PMID:21873652, PMID:20363836

These participants make up RHEA:37155: heptadecanoyl-CoA + 1-(9Z-octadecenoyl)-sn-glycero-3-phosphate = 1-(9Z)-octadecenoyl-2-heptadecanoyl-sn-glycero-3-phosphate + CoA
Gene Ontology function: GO:0003841 1-acylglycerol-3-phosphate O-acyltransferase activity
Specific form of: a 1-acyl-sn-glycero-3-phosphate + an acyl-CoA = a 1,2-diacyl-sn-glycero-3-phosphate + CoA (RHEA:19709)
